Organism: Homo sapiens

Subunits
Dual specificity mitogen-activated protein kinase kinase 1 (MAP2K1, UniProt Q02750), EC 2.7.12.2. Dual specificity protein kinase which acts as an essential component of the MAP kinase signal transduction pathway. Binding of extracellular ligands such as growth factors, cytokines and hormones to their cell-surface receptors activates RAS and this initiates RAF1 activation. RAF1 then further activates the dual-specificity protein kinases MAP2K1/MEK1 and MAP2K2/MEK2. Both MAP2K1/MEK1 and MAP2K2/MEK2 function specifically in the MAPK/ERK cascade, and catalyze the concomitant phosphorylation of a threonine and a tyrosine residue in a Thr-Glu-Tyr sequence located in the extracellular signal-regulated kinases MAPK3/ERK1 and MAPK1/ERK2, leading to their activation and further transduction of the signal within the MAPK/ERK cascade. Depending on the cellular context, this pathway mediates diverse biological functions such as cell growth, adhesion, survival and differentiation, predominantly through the regulation of transcription, metabolism and cytoskeletal rearrangements. One target of the MAPK/ERK cascade is peroxisome proliferator-activated receptor gamma (PPARG), a nuclear receptor that promotes differentiation and apoptosis. MAP2K1/MEK1 has been shown to export PPARG from the nucleus. The MAPK/ERK cascade is also involved in the regulation of endosomal dynamics, including lysosome processing and endosome cycling through the perinuclear recycling compartment (PNRC), as well as in the fragmentation of the Golgi apparatus during mitosis.
Ragulator complex protein LAMTOR2 (LAMTOR2, UniProt Q9Y2Q5). As part of the Ragulator complex it is involved in amino acid sensing and activation of mTORC1, a signaling complex promoting cell growth in response to growth factors, energy levels, and amino acids. Activated by amino acids through a mechanism involving the lysosomal V-ATPase, the Ragulator functions as a guanine nucleotide exchange factor activating the small GTPases Rag. Activated Ragulator and Rag GTPases function as a scaffold recruiting mTORC1 to lysosomes where it is in turn activated. Adapter protein that enhances the efficiency of the MAP kinase cascade facilitating the activation of MAPK2.
Ragulator complex protein LAMTOR3 (LAMTOR3, UniProt Q9UHA4). As part of the Ragulator complex it is involved in amino acid sensing and activation of mTORC1, a signaling complex promoting cell growth in response to growth factors, energy levels, and amino acids. Activated by amino acids through a mechanism involving the lysosomal V-ATPase, the Ragulator functions as a guanine nucleotide exchange factor activating the small GTPases Rag. Activated Ragulator and Rag GTPases function as a scaffold recruiting mTORC1 to lysosomes where it is in turn activated. Adapter protein that enhances the efficiency of the MAP kinase cascade facilitating the activation of MAPK2.

Enzyme or complex: p14-Mp1-MEK1 complex